Pathway figure: Pathways that control the onset of adulthood and the terminal differentiation of specific cell lineages are conserved from C
Paper: MAB-10/NAB acts with LIN-29/EGR to regulate terminal differentiation and the transition from larva to adult in C. elegans. David T. Harris, et al. Development. 2011 Sep 15;138(18):4051-4062. PMC3160099, F7
Candidate Caenorhabditis elegans genes, from OCR of the figure and alias matching: hbl-1, nhr-25, lin-2
Candidate Homo sapiens genes, from OCR of the figure and alias matching: SF1, FGR, LHB, LIN28B
Candidate Mus musculus genes, from OCR of the figure and alias matching: Sf1, Fgr, Lhb, Lin28b

Caption: Pathways that control the onset of adulthood and the terminal differentiation of specific cell lineages are conserved from C. elegans to mammals. (A) The C. elegans heterochronic pathway controls hypodermal terminal differentiation and the onset of adulthood by regulating the timing of MAB-10/LIN-29 activity. In the adult hypoderm, MAB-10 and LIN-29 prevent the expression of the nuclear hormone receptors nhr-23 and nhr-25, which promote the expression of downstream genes required for molting. In the L4 seam cells, MAB-10 and LIN-29 prevent extra seam cell divisions by promoting the expression of the cell-cycle inhibitor cki-1/p27kip. NHR-25 has been proposed to act with LIN-29 to promote seam cell exit from the cell cycle. (B) Above, a model proposing that mammalian LIN28 controls the onset of menarche by regulating the timing of NAB/EGR activity in the gonadotrope lineage, possibly via a conserved heterochronic pathway. The nuclear hormone receptor SF1/NHR25 acts with EGR1 to promote the expression of the luteinizing hormone β subunit. Below, a model proposing that mammalian LIN28 controls the terminal differentiation of Schwann cells by regulating NAB/EGR activity.
